Organism: Neospora caninum Liverpool
Source: Library of Apicomplexan Metabolic Pathways (LAMP)

Enzymes:
- Thiamine diphosphokinase; EC Number: 2.7.6.2; Gene id: NCLIV_052210
- Pyruvate dehydrogenase E1 beta subunit; EC Number: 1.2.4.1; Gene id: NCLIV_034990
- Pyruvate dehydrogenase E1 alpha subunit; EC Number: 1.2.4.1; Gene id: NCLIV_062940
- 2-Oxoglutarate dehydrogenase E1 subunit; EC Number: 1.2.4.2; Gene id: NCLIV_018800
- Branched-chain a-keto-acid dehydrogenase E1 alpha chain; EC Number: 1.2.4.4; Gene id: NCLIV_012850
- Branched-chain a-keto-acid dehydrogenase E1 alpha chain; EC Number: 1.2.4.4; Gene id: NCLIV_016110
- Branched-chain a-keto-acid dehydrogenase E1 beta chain; EC Number: 1.2.4.4; Gene id: NCLIV_057460
- Transketolase; EC Number: 2.2.1.1; Gene id: NCLIV_011210

This is the pathway Thiamine salvage

Thiamine pyrophosphate is the metabolically active form thiamine, also known as vitamin B1. Thiamine pyrophosphate is an important cofactor of enzymes of carbohydrate and amino acid metabolism such as pyruvate dehydrogenase, 2-oxoglutarate dehydrogenase, pyruvate decarboxylase and dihydrolipoamide dehydrogenase. Plants, bacteria and fungi can synthesise thiamine, whereas mammals salvage it from diet. Mammals possess the enzyme which catalyses pyro-phosphorylation of thiamine to thiamine pyrophosphate, thiamine diphosphokinase (TPK). Plasmodium falciparum can synthesise Thiamine phosphate (TMP) from 4-methyl-5-(2-phosphoethyl)-thiazole (THZ-P) and 4-amino-2-methyl-5-hydroxymethyl pyrimidine diphosphate (HMP-PP) by the action of the enzymes THZ kinase (ThiM), HMP/HMP-kinase (ThiD) and thiamine phosphate synthase (ThiE) in addition to salvaging thiamine from host (thiamine metabolism). The analysis of Toxoplasma gondii and Neospora caninum gene models shows the absence of the enzymes catalysing de novo thiamine biosynthesis. As in mammals, it possesses the enzyme TPK and it can catalyse pyro-phosphorylation of thiamine salvaged from host to thiamine pyrophosphate, the active form of vitamin B1. The transporters involved in uptake of thiamine across parasite plasma membrane and translocation of active TPP across organellar membranes are not yet identified in T. gondii, N. caninum and P. falciparum.
Thiamine pyrophosphate dependent enzymes in N. caninum genome
